L-Fuconate (cpd01185) in ModelSEED biochemistry

formula C6H11O6, charge -1, mass 179.0; SMILES C[C@@H](O)[C@H](O)[C@H](O)[C@@H](O)C(=O)[O-]; InChIKey NBFWIISVIFCMDK-MGCNEYSASA-M

Synonyms: D-fuconate

KEGG C01720; MetaCyc D-FUCONATE

Formed in:
- H2O + L-Fucono-1,5-lactone <=> H+ + L-Fuconate (rxn40431)
- H2O => L-Fuconate (rxn41800, EC 4.2.1.67)
Consumed in:
- L-Fuconate => H2O + 2-Dehydro-3-deoxy-L-fuconate (rxn02617, EC 4.2.1.68)
- L-Fuconate => H2O + 2-Dehydro-3-deoxy-D-fuconate (rxn19369, EC 4.2.1.67)